Category: Signalosome
Organism: Homo sapiens
Source: UniProt keyword, keyword

Members (11):
1. COPS2, COPS3, COPS4, COPS5, COPS6, COPS7A, COPS7B, COPS8, COPS9, GPS1, TESPA1